Relations of Homo sapiens ADD2 in Comparative Toxicogenomics Database, through Pathway Commons
Gene-to-gene relations here were derived automatically, often by joining two papers through a shared chemical. They need not mean that one gene acts on the other.

ADD2 has its expression controlled by NOG [PMID 27188386]; TGFB1 [PMID 30165855].
ADD2 is affected by 17beta-estradiol [PMID 30165855]; 3,3',5-triiodo-L-thyronine [PMID 23397585]; Aflatoxin B2 alpha [PMID 30157460]; FR900359 [PMID 37730182]; N(alpha)-methyl-L-tryptophan [PMID 31054353]; aristolochic acid A [PMID 33212167]; benzo[a]pyrene [PMID 27901495, 30453624]; bisphenol A [PMID 25181051, 32156529, 33670352, 37567409]; butanal [PMID 26079696]; daidzein [PMID 16963248]; dorsomorphin [PMID 27188386]; doxorubicin [PMID 29803840]; genistein [PMID 16963248]; glycitein [PMID 16963248]; ivermectin [PMID 32959892]; phenylmercury acetate [PMID 26272509, 27188386]; silicon dioxide [PMID 25895662]; sodium arsenite [PMID 28589171]; tert-butyl hydroperoxide [PMID 15336504]; toluene [PMID 26717081]; trichostatin A [PMID 24935251]; valproic acid [PMID 19101580, 23179753, 24935251, 26272509, 27188386, 29154799]; vorinostat [PMID 27188386].